Chlorambucil
Rattus norvegicus, Comparative Toxicogenomics Database, MeSH D002699

Chlorambucil results in decreased lipidation of protein:
- Cd59b (PMID 27931811)

Chlorambucil results in increased mutagenesis of:
- Piga (PMID 22923490)

Chlorambucil results in decreased activity of protein:
- Txnrd1 (PMID 16085187)

Interactions in context:
- GSTA3 protein results in decreased susceptibility to Chlorambucil (PMID 10830723, 12872145, 8044793)
- GSTA5 protein results in decreased susceptibility to Chlorambucil (PMID 12076520)
- Chlorambucil results in increased mutagenesis of and results in decreased activity of PIGA protein (PMID 27931811)

Effects on cell and tissue processes:
- Chlorambucil results in decreased GPI anchor biosynthetic process, in Reticulocytes (PMID 27931811)
